Curated chemical-gene interactions, Comparative Toxicogenomics Database
Organism: Homo sapiens

The compound results in increased expression of protein:
- BAX, PTEN (PMID 16806087)

The compound results in decreased expression of protein:
- BCL2 (PMID 16806087)

The compound results in increased activity of protein:
- CASP3 (PMID 21769449)

The compound results in increased expression of mRNA:
- PRODH (PMID 17535976)

The compound results in decreased susceptibility to protein:
- VEGFA (PMID 21769449)

Interactions in context:
- the compound inhibits the reaction [VEGFA protein results in decreased expression of BAX protein] (PMID 21769449)
- bisphenol A diglycidyl ether inhibits the reaction [the compound inhibits the reaction [VEGFA protein results in decreased expression of BAX protein]] (PMID 21769449)
- the compound inhibits the reaction [VEGFA protein results in increased expression of BCL2 protein] (PMID 21769449)
- bisphenol A diglycidyl ether inhibits the reaction [the compound inhibits the reaction [VEGFA protein results in increased expression of BCL2 protein]] (PMID 21769449)
- bisphenol A diglycidyl ether inhibits the reaction [the compound results in increased activity of CASP3 protein] (PMID 21769449)
- the compound inhibits the reaction [VEGFA protein results in increased expression of KDR protein] (PMID 21769449)
- bisphenol A diglycidyl ether inhibits the reaction [the compound inhibits the reaction [VEGFA protein results in increased phosphorylation of KDR protein]] (PMID 21769449)
- the compound inhibits the reaction [VEGFA protein results in increased phosphorylation of MAPK1 protein] (PMID 21769449)
- bisphenol A diglycidyl ether inhibits the reaction [the compound inhibits the reaction [VEGFA protein results in increased phosphorylation of MAPK1 protein]] (PMID 21769449)
- the compound inhibits the reaction [VEGFA protein results in increased phosphorylation of MAPK3 protein] (PMID 21769449)
- bisphenol A diglycidyl ether inhibits the reaction [the compound inhibits the reaction [VEGFA protein results in increased phosphorylation of MAPK3 protein]] (PMID 21769449)
- the compound inhibits the reaction [VEGFA protein results in increased phosphorylation of PIK3R1 protein] (PMID 21769449)
- bisphenol A diglycidyl ether inhibits the reaction [the compound inhibits the reaction [VEGFA protein results in increased phosphorylation of PIK3R1 protein]] (PMID 21769449)
- PPARG mRNA affects the susceptibility to the compound (PMID 17535976)
- bisphenol A diglycidyl ether inhibits the reaction [the compound results in increased expression of PRODH mRNA] (PMID 17535976)
- PRODH mRNA affects the susceptibility to the compound (PMID 17535976)
- the compound inhibits the reaction [VEGFA protein results in increased expression of PTEN protein] (PMID 21769449)
- bisphenol A diglycidyl ether inhibits the reaction [the compound inhibits the reaction [VEGFA protein results in increased expression of PTEN protein]] (PMID 21769449)
- bisphenol A diglycidyl ether inhibits the reaction [the compound results in increased expression of PTEN protein] (PMID 16806087)
- bisphenol A diglycidyl ether inhibits the reaction [the compound results in decreased susceptibility to VEGFA protein] (PMID 21769449)

Effects on cell and tissue processes:
- the compound results in increased apoptotic process, in Mammary Glands, Human, Cell Line, Tumor (PMID 16806087)
- bisphenol A diglycidyl ether inhibits the reaction [the compound results in increased apoptotic process], in Mammary Glands, Human, Cell Line, Tumor (PMID 16806087)
- the compound results in decreased cell population proliferation, in Mammary Glands, Human, Cell Line, Tumor (PMID 16806087)

Compound: 1-(methylimino-N-oxy)-6-(2-morpholinoethoxy)-3-phenyl-1H-indene-2-carboxylic acid ethyl ester (MeSH C513115)
